A lipid-related gene of Macaca mulatta (LIPID MAPS Proteome Database).

Summary: involved in negative regulation of cell growth; mRNA expression is lost upon cell transformation induced by activated H-ras oncogene and inactivated p53 tumor supressor [RGD, Feb 2006]
Function: May play an important role in modulating bone turnover. Promotes the adhesion of osteoblast cells and inhibits the binding of fibrinogen to integrin receptors. In addition, inhibits osteocalcin production (By similarity)
Similarity: Belongs to the CCN family
Similarity: Contains 1 IGFBP N-terminal domain
Similarity: Contains 1 TSP type-1 domain. {ECO:0000255 PROSITE- ProRule:PRU00210}.
Similarity: Contains 1 VWFC domain. {ECO:0000255 PROSITE- ProRule:PRU00220}.
Subcellular Location: Secreted .
GO process: cell adhesion (IEA); negative regulation of cell proliferation (IDA); regulation of cell growth (IEA)
GO component: cell surface (IDA); cytoplasm (IDA); extracellular region (IEA)
Domains: IGFBP-like; Insulin-like growth factor binding protein, N-terminal; Insulin_GF-bd_Cys-rich_CS; Thrombospondin_1_rpt; VWF_C

Name of this entry: Wisp2, WNT1 inducible signaling pathway protein 2 (Macaca mulatta).